# (4,8-Anhydro-Kdo)1 (Man4Me)1
KEGG glycan G09987

Properties
* Mass: 176.2 (4,8-Anhydro-Kdo)
* Composition: (4,8-Anhydro-Kdo)1 (Man4Me)1

Cross-references
* CCSD
* :
* 24491
